SynGO synapse annotation of OSBPL2
Organism: Homo sapiens
Type: Gene Ontology causal activity model
Rationale: Independently of its cholesterol transport, overexpression of hORP2 (human gene OSBPL2) in wildtype neurons is deleterious for vesicle priming. "The reduced priming but unaltered docking in hORP2-overexpressing neurons could be due to changes in the localization or conformation of the SNARE complexes and/or their components, as ORP2 interacts with Stx1A and SNAP-25 (Figure 1).21 Initially, we performed Stx1A-Syb2 co-immunoprecipitations in hOPR2-overexpressing neurons to reveal possible alterations in SNARE complex assembly. However, the interactions between Stx1A and Syb2 were only slightly reduced in hORP2-overexpressing neurons, suggesting no general disturbance in ternary SNARE complex levels (Figure 7E). Using heterologous HEK293T cells for co-immunoprecipitation assays, we identified the Stx1A N-peptide (Stx1A amino acids 2-28) as the hORP2 interaction site (Figure 7F). Simultaneous expression of a hORP2 binding-deficient Stx1A(ΔN) in hORP2-overexpressing neurons reverted the priming defect caused by hORP2 overexpression (hORP2 + Stx1A) to 84% of control (vector + Stx1A) levels (v + Stx1A: 1.00 ± 0.14, hORP2 + Stx1A: 0.51 ± 0.07, hORP2 + Stx1A(ΔN): 0.84 ± 0.10; Figure 7G). This result suggests that the hORP2-mediated priming defect requires an interaction of hORP2 and the Stx1A N-peptide. Similarly to hORP2, the SM protein Munc18-1 was shown to interact with the Stx1A N-peptide. Employing HEK293T cells, we performed Stx1A immunoprecipitations with hORP2, Munc18-1, or hORP2/Munc18-1 co-expression. These experiments revealed competitive binding of hORP2 and Munc18-1 to Stx1A, suggesting a common interaction surface within the Stx1A N-peptide (Figure 7H). Correspondingly, Munc18-1 co-immunoprecipitation with Stx1A was profoundly reduced in hORP2 overexpressing neurons (Figure 7I). In summary, these results suggest an ORP2-mediated priming defect due to masking of the Stx1A N-peptide binding site, leading to a reduced interaction of Stx1A with Munc18-1.". Experimental description: mice were used for all experiments, but the overexpressed hORP2 protein in Figure 7 was human; "Human ORP2 (NM144498.3) was cloned in frame after the P2A site into BL-140 to generate BL-1210 (f(syn)NLS.GFP-P2A-hOPR2-w)." NCBI accession NM_144498 referred to here matches uniprot accession Q9H1P3
Gene products: OSBPL2

Annotated activities:
1. activity of OSBPL2 [cell-based assay, confocal microscopy, immunodetection assay: PMID 36577376]
   part of: regulation of synaptic vesicle priming (occurs in glutamatergic synapse (part of hippocampal formation)) [PMID 36577376]